# PTPRG
Organism: Homo sapiens
Protein name: Receptor-type tyrosine-protein phosphatase gamma

Ligands in cell-cell communication lists:
- CNTN4 (Contactin-4): listed by Baccin 2019 (via LIANA), CellTalkDB, Cellinker (via LIANA), ConnectomeDB2025, EMBRACE (via LIANA), LIANA consensus, LRdb, NicheNet v2, OmniPath ligrecextra, Ramilowski 2015, connectomeDB2020, iTALK; plasma membrane ligand; inferred from the human pair; literature supported; PMID 20133774
- CNTN3 (Contactin-3): listed by CellTalkDB, Cellinker (via LIANA), ConnectomeDB2025, LIANA consensus, NicheNet v2; inferred from the human pair; PMID 20133774
- CNTN6 (Contactin-6): listed by Cellinker (via LIANA), ConnectomeDB2025, LIANA consensus, NicheNet v2; inferred from the human pair; PMID 20133774
- CNTN5 (Contactin-5): listed by Cellinker (via LIANA), ConnectomeDB2025, NicheNet v2; inferred from the human pair; PMID 20133774
- Acetaldehyde: listed by MetaLinksDB; metabolite binding; score 528
- CDH2 (Cadherin-2): listed by NicheNet v1; predicted
- Chloride ion: listed by MetaLinksDB; metabolite binding; score 817
- Citric acid: listed by MetaLinksDB; metabolite binding; score 800
- D-Malic acid: listed by MetaLinksDB; metabolite binding; score 566
- D-Mannose: listed by MetaLinksDB; metabolite binding; score 466
- Glutathione: listed by MetaLinksDB; metabolite binding; score 528
- Glycine: listed by MetaLinksDB; metabolite binding; score 620
- Polyethylene glycol: listed by MetaLinksDB; metabolite binding; score 800
- Potassium: listed by MetaLinksDB; metabolite binding; score 506
- Sodium: listed by MetaLinksDB; metabolite binding; score 800
- Sulfate: listed by MetaLinksDB; metabolite binding; score 800